poly(U)-specific endoribonuclease
KEGG ortholog K14648
Symbol: ENDOU, PP11
EC: 3.1.-.-

Functional classification:
* KEGG Orthology (KO) > Not Included in Pathway or Brite > Unclassified: metabolism > Enzymes with EC numbers

Genes in model organisms:
* Homo sapiens (human): ENDOU
* Mus musculus (house mouse): Endou
* Drosophila melanogaster (fruit fly): CG2145
* Caenorhabditis elegans (nematode): endu-1
* Rattus norvegicus (rat): Endou
* Danio rerio (zebrafish): endou2, si:dkey-222f8.3, endouc, endou
* Oryza sativa japonica (Japanese rice): 4336547

References:
* Laneve P et al. The tumor marker human placental protein 11 is an endoribonuclease. J Biol Chem 283:34712-9 (2008) PMID:18936097
